Organism: Homo sapiens
Assembly: Homotrimer

Components:
- TNF processed chain (Tumor necrosis factor, UniProt P01375-PRO_0000034423), 3 copies

Disease: High levels of TNF is associated with rheumatoid arthritis (RA) [EFO:0000685]: A chronic, systemic autoimmune disorder characterized by inflammation in the synovial membranes and articular surfaces. High levels of TNF in RA patients is thought to counteract T regulatory (Tregs) suppressive activity.; Both mTNF and sTNF have been implicated in inflammatory bowel disease: A spectrum of small and large bowel inflammatory diseases of unknown etiology. It includes Crohn's disease, ulcerative colitis, and colitis of indeterminate type [EFO:0003767].
Evidence: physical interaction evidence used in manual assertion (ECO:0000353); intact:EBI-8538876
References: PMID 2551905, PMID 33495441, PMID 32518229, PMID 36380021, PMID 33800290, PMID 20194223

Complex: Transmembrane tumor necrosis factor complex
Complex Portal accession: CPX-8931
Also called: mTNF complex; Cachectin complex; TNF-alpha complex; Tumor necrosis factor ligand superfamily member 2 (TNF-a) complex; Tumour necrosis factor complex

Potent pro-inflammatory cytokine capable of exerting pleiotropic effects on a variety of cell types. Belongs to the tumour necrosis factor (TNF) superfamily of type II transmembrane proteins. Mainly secreted by macrophages, T helper 1 and natural killer cells, it is expressed on activated macrophages and lymphocytes. Generated as a precursor form known as transmembrane TNF(mTNF, this complex), TACE (ADAM17) cleavage of mTNF results in the release of a soluble form (sTNF, CPX-8826) with the residual cytoplasmic domain of mTNF migrating back into the nucleus of mTNF producing cells. sTNF exerts its functions through either type-1 (TNR1A, P19438) or type-2 (TNR1B, P20333) TNF receptors and while mTNF can act through either receptor type, its activities are mainly mediated through TNR1B, its primary biological target. Both the soluble and the transmembrane forms play a role in inflammatory responses and whilst mTNF exerts its biological function through cell-to-cell contact to moderate inflammation, sTNF, acts at sites remote from the TNF-producing cells to drive inflammation. Both protective and pathogenic, it induces cell death in response to microbial infection but behaves aberrantly when induced as a result of environmental or genetic factors, thereby driving the pathogenesis of inflammatory disorders. Cytotoxic effects mediated by mTNF include lung injury induced in the alveolar macrophages of HIV patients, yet mTNF offers protection from Mycobacterium tuberculosis infection.

Properties: sTNF, a trimer consisting of 17-kDa monomers, mediates its biological effects through the TNF receptors, TNR1A and TNR1B. mTNF exists as a 26-kDa trimer of uncleaved monomers and binds both TNR1A and TNR1B but its effects are mediated mainly through TNR1B.

Gene Ontology: extracellular space (GO:0005615); plasma membrane (GO:0005886); cellular response to lipopolysaccharide (GO:0071222); necroptotic signaling pathway (GO:0097527); inflammatory response (GO:0006954); death receptor agonist activity (GO:0038177); tumor necrosis factor receptor binding (GO:0005164)